MNXR203878: reaction in the MetaNetX namespace

Reaction: 1-hydroxy S-ibuprofen-glucuronide [side 1] = 1-hydroxy S-ibuprofen-glucuronide [side 2]
Mass and charge balanced. Transport between compartments.
Compounds:
- 1-hydroxy S-ibuprofen-glucuronide (MNXM1560251; vmhM:1hibupglu_S), C19H25O9, charge -1, SMILES CC(C(=O)OC1OC(C(=O)[O-])C(O)C(O)C1O)C1=CC=C(C(O)C(C)C)C=C1

The same reaction in each source database:
- VMH 1HIBUPGLUC_Sthv: 1-hydroxy S-ibuprofen-glucuronide [cytosol] => 1-hydroxy S-ibuprofen-glucuronide [extracellular]
- VMH 1HIBUPGLU_St: 1-hydroxy S-ibuprofen-glucuronide [extracellular] => 1-hydroxy S-ibuprofen-glucuronide [cytosol]
- VMH 1HIBUPGLU_Stex: 1-hydroxy S-ibuprofen-glucuronide [extracellular] => 1-hydroxy S-ibuprofen-glucuronide [periplasm]
- VMH 1HIBUPGLUitr: 1-hydroxy S-ibuprofen-glucuronide [endoplasmic reticulum] => 1-hydroxy S-ibuprofen-glucuronide [cytosol]
